TGFB/ALK1 signaling at the BBB and regulation of the Slco1a4 gene
Functional Expression of Organic Anion Transporting Polypeptide 1a4 Is Regulated by Transforming Growth Factor-β/Activin Receptor-like Kinase 1 Signaling at the Blood-Brain Barrier. Wazir Abdullahi, et al. Mol Pharmacol. 2018 Dec;94(6):1321-1333. PMC6207918, F10

TGF-β/ALK1 signaling at the BBB and regulation of the Slco1a4 gene. Based on data presented in this study, we propose that the ALK1 receptor is activated by BMP-9, which proceeds to phosphorylate substrate signal transducing proteins in the cytoplasm (i.e., Smad1/5/8). Activated Smad1/5/8 forms a heterotrimeric complex consisting of two pSmad1/5/8 and the common Smad (i.e., Smad4) and then translocates into the nucleus where it binds the SBE in the Slco1a4 gene promoter to induce transcription. This represents a novel mechanism that can be targeted pharmacologically to control CNS drug delivery at the BBB. Furthermore, this pathway can inform future studies aimed at developing novel strategies for treatment of neurologic diseases such as ischemic stroke.

Possible Homo sapiens genes, matched automatically to the figure's text: SMAD5, SMAD1, SMAD4
